Reaction: Ceramide (homo sapiens) (MNXM1103817) + phosphatidylcholine(1+) (MNXM726687) = Diacylglycerol (homo sapiens) (MNXM738565) + Sm (D18:1/22:1), Sphingomyelin (MNXM744897)
Not balanced or not checked.
Compounds:
- Ceramide (homo sapiens) (MNXM1103817; biggM:crm_hs), C19H36NO3*, charge 0, SMILES [*]C(=O)N[C@@H](CO)[C@H](O)/C=C/CCCCCCCCCCCCC
- phosphatidylcholine(1+) (MNXM726687; chebi:49183), C10H19NO8P*2, charge 1, SMILES [*]C(=O)OCC(COP(=O)(O)OCC[N+](C)(C)C)OC([*])=O
- Diacylglycerol (homo sapiens) (MNXM738565; biggM:dag_hs), C47H68O5, charge 0, SMILES CCC=CC/C=C\C/C=C\C/C=C\C/C=C\CC=CCCC(=O)OC[C@H](CO)OC(=O)CC/C=C\C/C=C\C/C=C\C/C=C\C/C=C\C/C=C\CC
- Sm (D18:1/22:1), Sphingomyelin (MNXM744897; biggM:sphmyln181221_hs), C45H90N2O6P, charge 1, SMILES CCCCCCCC/C=C/CCCCCCCCCCCC(=O)NC(COP(=O)(O)OCC[N+](C)(C)C)C(O)/C=C/CCCCCCCCCCCCC

The same reaction in each source database:
- BiGG: Diacylglycerol (homo sapiens) + Sm (D18:1/22:1), Sphingomyelin = Ceramide (homo sapiens) + Phosphatidylcholine (homo sapiens)

Names: Sphingomyelin Synthase, Formation of Sm (D18:1/22:1)

Source identifiers: BiGG SMS11
MetaNetX MNXR162692
